microRNA: hsa-miR-4274
Species: Homo sapiens
Database: miRTarBase
Content: experimentally tested microRNA to target interactions; genes are those of the organism named

Weak evidence from HITS-CLIP, PMID 19536157 (3):
- TFCP2L1 (transcription factor CP2 like 1)
- ARL11 (ARF like GTPase 11)
- TADA3 (transcriptional adaptor 3)

Weak evidence from HITS-CLIP, PMID 23313552 (3):
- EDEM3 (ER degradation enhancing alpha-mannosidase like protein 3)
- ANKRD13A (ankyrin repeat domain 13A)
- RPL35 (ribosomal protein L35)

Weak evidence from HITS-CLIP, PMID 23824327 (8):
ANKRD36 ASAH2 ASAH2B ATXN2 NOTCH2 POLR3G PRXL2A ZC3H14

Weak evidence from PAR-CLIP, PMID 20371350 (6):
- CAPZA1 (capping actin protein of muscle Z-line subunit alpha 1)
- NUCKS1 (nuclear casein kinase and cyclin dependent kinase substrate 1)
- PDIA6 (protein disulfide isomerase family A member 6)
- PEDS1 (plasmanylethanolamine desaturase 1)
- PEDS1-UBE2V1 (PEDS1-UBE2V1 readthrough)
- UBE2V1 (ubiquitin conjugating enzyme E2 V1)

Weak evidence from PAR-CLIP, PMID 21572407 (10):
SOCS5, RSL24D1, CLIP4, BTN3A3, DAD1, UBE2D2, CASK, GLO1, RLIM, BAG4

Weak evidence from PAR-CLIP, PMID 22012620 (2):
- NUP93 (nucleoporin 93)
- QSER1 (glutamine and serine rich 1)

Weak evidence from PAR-CLIP, PMID 22100165 (1):
ZNF772

Weak evidence from PAR-CLIP, PMID 23446348 (1):
- ZNRF2 (zinc and ring finger 2)

Weak evidence from PAR-CLIP, PMID 23592263 (6):
ATAD5, MRPL12, SFT2D2, GNAS, LAMA4, ZNF449

Weak evidence from PAR-CLIP, PMID 26701625 (6):
ATG9A, FKBP4, NCOR2, PPP2R2A, SLC16A3, ZNF623

Weak evidence from PAR-CLIP, PMID 27292025 (3):
SURF2, RRP7A, SERINC3
